Organism: Homo sapiens

Complexes listed under this subunit:
- TERF1, [this subunit] [PDB, hu.MAP2; PDB:3bqo]
- TRF1-TIN2 complex: TERF1, ACD, [this subunit], POT1 [CORUM, Compleat, hu.MAP, hu.MAP2; PMID 15231715]
- TRF1 telomere length regulation complex: TNKS, TERF1, [this subunit] [CORUM, Compleat; PMID 15133513]

Subunit: TINF2